# Autism
KEGG disease H02111
Also called: Autistic spectrum disorder; Pervasive developmental disorder
Category: Mental and behavioural disorder

Autism, also known as autistic spectrum disorder (ASD), is a common childhood onset neurodevelopmental disorder, characterised by severe deficits in socialisation, communication, and repetitive or unusual behaviour. It is highly genetic and multifactorial, with many risk factors acting together. Several autism loci and genes have been identified. Large-effect rare mutations and small-effect common variants (Autism susceptibility, AUTS) contribute to risk.

## Genes
  (AUTS15) CNTNAP2 (contactin associated protein 2)
  (AUTS16) SLC9A9 (solute carrier family 9 member A9)
  (AUTS17) SHANK2 (SH3 and multiple ankyrin repeat domains 2)
  (AUTS18) CHD8 (chromodomain helicase DNA binding protein 8)
  (AUTS19) EIF4E (eukaryotic translation initiation factor 4E)
  (AUTS20) NLGN1 (neuroligin 1)
  (AUTSX1) NLGN3 (neuroligin 3)
  (AUTSX2) NLGN4X (neuroligin 4 X-linked)
  (AUTSX3) MECP2 (methyl-CpG binding protein 2)
  (AUTSX4) PTCHD1 (patched domain containing 1)
  (AUTSX5) RPL10 (ribosomal protein L10)
  (AUTSX6) TMLHE (trimethyllysine hydroxylase, epsilon)

## Pathways
  Cell adhesion molecule (CAM) interaction (hsa04514)
  Glutamatergic synapse (hsa04724)
  Wnt signaling pathway (hsa04310)
  mTOR signaling pathway (hsa04150)
  IGSF CAM signaling (hsa04517)

## Networks
  Neuroactive ligand signaling (nt06544)
  IgSF CAM signaling (nt06546)

## Classification
  Human diseases in ICD-11 classification > 06 Mental, behavioural or neurodevelopmental disorders > Neurodevelopmental disorders > 6A02  Autism spectrum disorder
  Pathway-based classification of diseases > Signal transduction > nt06544  Neuroactive ligand signaling
  Pathway-based classification of diseases > Cellular processes > nt06546  IgSF CAM signaling

## Cross-references
  ICD-11: 6A02
  MeSH: D001321
  OMIM: 209850 612100 613410 613436 615032 615091 618830 300425 300495 300496 300830 300847 300872

## References
  Lai MC et al. Autism. Lancet 383:896-910 (2014) doi:10.1016/S0140-6736(13)61539-1
  Levy SE et al. Autism. Lancet 374:1627-38 (2009) doi:10.1016/S0140-6736(09)61376-3
  Muhle R et al. The genetics of autism. Pediatrics 113:e472-86 (2004) doi:10.1542/peds.113.5.e472
  Alarcon M et al. Linkage, association, and gene-expression analyses identify CNTNAP2 as an autism-susceptibility gene. Am J Hum Genet 82:150-9 (2008) PMID:18179893 [AUTS15]
  Morrow EM et al. Identifying autism loci and genes by tracing recent shared ancestry. Science 321:218-23 (2008) PMID:18621663 [AUTS16]
  Berkel S et al. Mutations in the SHANK2 synaptic scaffolding gene in autism spectrum disorder and mental retardation. Nat Genet 42:489-91 (2010) PMID:20473310 [AUTS17]
  Bernier R et al. Disruptive CHD8 mutations define a subtype of autism early in development. Cell 158:263-276 (2014) PMID:24998929 [AUTS18]
  Neves-Pereira M et al. Deregulation of EIF4E: a novel mechanism for autism. J Med Genet 46:759-65 (2009) PMID:19556253 [AUTS19]
  Nakanishi M et al. Functional significance of rare neuroligin 1 variants found in autism. PLoS Genet 13:e1006940 (2017) PMID:28841651 [AUTS20]
  Jamain S et al. Mutations of the X-linked genes encoding neuroligins NLGN3 and NLGN4 are associated with autism. Nat Genet 34:27-9 (2003) PMID:12669065 [AUTSX1 AUTSX2]
  Carney RM et al. Identification of MeCP2 mutations in a series of females with autistic disorder. Pediatr Neurol 28:205-11 (2003) PMID:12770674 [AUTSX3]
  Chaudhry A et al. Phenotypic spectrum associated with PTCHD1 deletions and truncating mutations includes intellectual disability and autism spectrum disorder. Clin Genet 88:224-33 (2015) PMID:25131214 [AUTSX4]
  Klauck SM et al. Mutations in the ribosomal protein gene RPL10 suggest a novel modulating disease mechanism for autism. Mol Psychiatry 11:1073-84 (2006) PMID:16940977 [AUTSX5]
  Celestino-Soper PB et al. A common X-linked inborn error of carnitine biosynthesis may be a risk factor for nondysmorphic autism. Proc Natl Acad Sci U S A 109:7974-81 (2012) PMID:22566635 [AUTSX6]
